MNXR155871: C121d6PHA demand

Reaction: C141 Medium chain length Polyhydroxyalkanoate [side 1] = C141 Medium chain length Polyhydroxyalkanoate [side 2]
Mass and charge balanced. Transport between compartments.

The same reaction in each source database:
- BiGG DM_C141aPHA_c (C121d6PHA demand): C141 Medium chain length Polyhydroxyalkanoate [model boundary] = C141 Medium chain length Polyhydroxyalkanoate [cytosol]
